Curated chemical-gene interactions, Comparative Toxicogenomics Database
Organism: Gallus gallus

The compound binds to protein:
- ESR1 (PMID 11162928)

Interactions in context:
- the compound inhibits the reaction [[6-fluorotestosterone co-treated with Norgestrel] binds to and results in increased activity of AR protein] (PMID 33049310)
- the compound binds to and results in increased activity of ESR1 protein (PMID 33049310)

Compound: Estrone (MeSH D004970)
